Hormone-synthesis pathway and various targets that are currently used or considered to inhibit prostate cancer growth
Therapeutic targeting of the androgen receptor (AR) and AR variants in prostate cancer. Ramesh Narayanan. Asian J Urol. 2020 Jul;7(3):271-283. PMC7385518, F1

Hormone-synthesis pathway and various targets that are currently used or considered to inhibit prostate cancer growth. Clinically cyp-17 enzymes, 5-α reductase, and AR are validated as therapeutic targets and drugs targeting them are available. Preclinically HSDs have been validated, but yet to be extensively tested in the clinic. AR, androgen receptor; DHEA, dihydroepiandrosterone; DHEAS, dehydroepiandrosterone sulfate; DHT, dihydrotestosterone; HSD, hydroxysteroid dehydrogenase.

Possible Homo sapiens genes, matched automatically to the figure's text: AR
